2,2',3',4,4',5-hexachlorobiphenyl (part 8 of 17)
Mus musculus, Comparative Toxicogenomics Database, MeSH C029790

- [2,4,4'-trichlorobiphenyl co-treated with 2,5,2',5'-tetrachlorobiphenyl co-treated with 2,4,5,2',5'-pentachlorobiphenyl co-treated with 2,2',3',4,4',5-hexachlorobiphenyl co-treated with 2,4,5,2',4',5'-hexachlorobiphenyl co-treated with PCB 180] results in increased expression of IQGAP3 mRNA (PMID 25510870)
- [2,4,4'-trichlorobiphenyl co-treated with 2,5,2',5'-tetrachlorobiphenyl co-treated with 2,4,5,2',5'-pentachlorobiphenyl co-treated with 2,2',3',4,4',5-hexachlorobiphenyl co-treated with 2,4,5,2',4',5'-hexachlorobiphenyl co-treated with PCB 180] results in decreased expression of IQSEC3 mRNA (PMID 25510870)
- [2,4,4'-trichlorobiphenyl co-treated with 2,5,2',5'-tetrachlorobiphenyl co-treated with 2,4,5,2',5'-pentachlorobiphenyl co-treated with 2,2',3',4,4',5-hexachlorobiphenyl co-treated with 2,4,5,2',4',5'-hexachlorobiphenyl co-treated with PCB 180] results in decreased expression of IRAG1 mRNA (PMID 25510870)
- [2,4,4'-trichlorobiphenyl co-treated with 2,5,2',5'-tetrachlorobiphenyl co-treated with 2,4,5,2',5'-pentachlorobiphenyl co-treated with 2,2',3',4,4',5-hexachlorobiphenyl co-treated with 2,4,5,2',4',5'-hexachlorobiphenyl co-treated with PCB 180] results in decreased expression of IRAK2 mRNA (PMID 25510870)
- [2,4,4'-trichlorobiphenyl co-treated with 2,5,2',5'-tetrachlorobiphenyl co-treated with 2,4,5,2',5'-pentachlorobiphenyl co-treated with 2,2',3',4,4',5-hexachlorobiphenyl co-treated with 2,4,5,2',4',5'-hexachlorobiphenyl co-treated with PCB 180] results in decreased expression of IRS3 mRNA (PMID 25510870)
- [2,4,4'-trichlorobiphenyl co-treated with 2,5,2',5'-tetrachlorobiphenyl co-treated with 2,4,5,2',5'-pentachlorobiphenyl co-treated with 2,2',3',4,4',5-hexachlorobiphenyl co-treated with 2,4,5,2',4',5'-hexachlorobiphenyl co-treated with PCB 180] results in decreased expression of ISCA1 mRNA (PMID 25510870)
- [2,4,4'-trichlorobiphenyl co-treated with 2,5,2',5'-tetrachlorobiphenyl co-treated with 2,4,5,2',5'-pentachlorobiphenyl co-treated with 2,2',3',4,4',5-hexachlorobiphenyl co-treated with 2,4,5,2',4',5'-hexachlorobiphenyl co-treated with PCB 180] results in decreased expression of ISM2 mRNA (PMID 25510870)
- [2,4,4'-trichlorobiphenyl co-treated with 2,5,2',5'-tetrachlorobiphenyl co-treated with 2,4,5,2',5'-pentachlorobiphenyl co-treated with 2,2',3',4,4',5-hexachlorobiphenyl co-treated with 2,4,5,2',4',5'-hexachlorobiphenyl co-treated with PCB 180] results in increased expression of ITGA4 mRNA (PMID 25510870)
- [2,4,4'-trichlorobiphenyl co-treated with 2,5,2',5'-tetrachlorobiphenyl co-treated with 2,4,5,2',5'-pentachlorobiphenyl co-treated with 2,2',3',4,4',5-hexachlorobiphenyl co-treated with 2,4,5,2',4',5'-hexachlorobiphenyl co-treated with PCB 180] results in decreased expression of ITGAD mRNA (PMID 25510870)
- [2,4,4'-trichlorobiphenyl co-treated with 2,5,2',5'-tetrachlorobiphenyl co-treated with 2,4,5,2',5'-pentachlorobiphenyl co-treated with 2,2',3',4,4',5-hexachlorobiphenyl co-treated with 2,4,5,2',4',5'-hexachlorobiphenyl co-treated with PCB 180] results in decreased expression of ITPKA mRNA (PMID 25510870)
- [2,4,4'-trichlorobiphenyl co-treated with 2,5,2',5'-tetrachlorobiphenyl co-treated with 2,4,5,2',5'-pentachlorobiphenyl co-treated with 2,2',3',4,4',5-hexachlorobiphenyl co-treated with 2,4,5,2',4',5'-hexachlorobiphenyl co-treated with PCB 180] results in decreased expression of ITPR1 mRNA (PMID 25510870)
- [2,4,4'-trichlorobiphenyl co-treated with 2,5,2',5'-tetrachlorobiphenyl co-treated with 2,4,5,2',5'-pentachlorobiphenyl co-treated with 2,2',3',4,4',5-hexachlorobiphenyl co-treated with 2,4,5,2',4',5'-hexachlorobiphenyl co-treated with PCB 180] results in decreased expression of ITPRID1 mRNA (PMID 25510870)
- [2,4,4'-trichlorobiphenyl co-treated with 2,5,2',5'-tetrachlorobiphenyl co-treated with 2,4,5,2',5'-pentachlorobiphenyl co-treated with 2,2',3',4,4',5-hexachlorobiphenyl co-treated with 2,4,5,2',4',5'-hexachlorobiphenyl co-treated with PCB 180] results in increased expression of ITSN1 mRNA (PMID 25510870)
- [2,4,4'-trichlorobiphenyl co-treated with 2,5,2',5'-tetrachlorobiphenyl co-treated with 2,4,5,2',5'-pentachlorobiphenyl co-treated with 2,2',3',4,4',5-hexachlorobiphenyl co-treated with 2,4,5,2',4',5'-hexachlorobiphenyl co-treated with PCB 180] results in increased expression of IWS1 mRNA (PMID 25510870)
- [2,4,4'-trichlorobiphenyl co-treated with 2,5,2',5'-tetrachlorobiphenyl co-treated with 2,4,5,2',5'-pentachlorobiphenyl co-treated with 2,2',3',4,4',5-hexachlorobiphenyl co-treated with 2,4,5,2',4',5'-hexachlorobiphenyl co-treated with PCB 180] results in decreased expression of JPH1 mRNA (PMID 25510870)
- [2,4,4'-trichlorobiphenyl co-treated with 2,5,2',5'-tetrachlorobiphenyl co-treated with 2,4,5,2',5'-pentachlorobiphenyl co-treated with 2,2',3',4,4',5-hexachlorobiphenyl co-treated with 2,4,5,2',4',5'-hexachlorobiphenyl co-treated with PCB 180] results in decreased expression of JPH3 mRNA (PMID 25510870)
- [2,4,4'-trichlorobiphenyl co-treated with 2,5,2',5'-tetrachlorobiphenyl co-treated with 2,4,5,2',5'-pentachlorobiphenyl co-treated with 2,2',3',4,4',5-hexachlorobiphenyl co-treated with 2,4,5,2',4',5'-hexachlorobiphenyl co-treated with PCB 180] results in decreased expression of KALRN mRNA (PMID 25510870)
- [2,4,4'-trichlorobiphenyl co-treated with 2,5,2',5'-tetrachlorobiphenyl co-treated with 2,4,5,2',5'-pentachlorobiphenyl co-treated with 2,2',3',4,4',5-hexachlorobiphenyl co-treated with 2,4,5,2',4',5'-hexachlorobiphenyl co-treated with PCB 180] results in increased expression of KANTR mRNA (PMID 25510870)
- [2,4,4'-trichlorobiphenyl co-treated with 2,5,2',5'-tetrachlorobiphenyl co-treated with 2,4,5,2',5'-pentachlorobiphenyl co-treated with 2,2',3',4,4',5-hexachlorobiphenyl co-treated with 2,4,5,2',4',5'-hexachlorobiphenyl co-treated with PCB 180] results in increased expression of KAT14 mRNA (PMID 25510870)
- [2,4,4'-trichlorobiphenyl co-treated with 2,5,2',5'-tetrachlorobiphenyl co-treated with 2,4,5,2',5'-pentachlorobiphenyl co-treated with 2,2',3',4,4',5-hexachlorobiphenyl co-treated with 2,4,5,2',4',5'-hexachlorobiphenyl co-treated with PCB 180] results in decreased expression of KBTBD12 mRNA (PMID 25510870)
- [2,4,4'-trichlorobiphenyl co-treated with 2,5,2',5'-tetrachlorobiphenyl co-treated with 2,4,5,2',5'-pentachlorobiphenyl co-treated with 2,2',3',4,4',5-hexachlorobiphenyl co-treated with 2,4,5,2',4',5'-hexachlorobiphenyl co-treated with PCB 180] results in decreased expression of KCNAB2 mRNA (PMID 25510870)
- [2,4,4'-trichlorobiphenyl co-treated with 2,5,2',5'-tetrachlorobiphenyl co-treated with 2,4,5,2',5'-pentachlorobiphenyl co-treated with 2,2',3',4,4',5-hexachlorobiphenyl co-treated with 2,4,5,2',4',5'-hexachlorobiphenyl co-treated with PCB 180] results in decreased expression of KCNC3 mRNA (PMID 25510870)
- [2,4,4'-trichlorobiphenyl co-treated with 2,5,2',5'-tetrachlorobiphenyl co-treated with 2,4,5,2',5'-pentachlorobiphenyl co-treated with 2,2',3',4,4',5-hexachlorobiphenyl co-treated with 2,4,5,2',4',5'-hexachlorobiphenyl co-treated with PCB 180] results in decreased expression of KCND2 mRNA (PMID 25510870)
- [2,4,4'-trichlorobiphenyl co-treated with 2,5,2',5'-tetrachlorobiphenyl co-treated with 2,4,5,2',5'-pentachlorobiphenyl co-treated with 2,2',3',4,4',5-hexachlorobiphenyl co-treated with 2,4,5,2',4',5'-hexachlorobiphenyl co-treated with PCB 180] results in decreased expression of KCND3 mRNA (PMID 25510870)
- [2,4,4'-trichlorobiphenyl co-treated with 2,5,2',5'-tetrachlorobiphenyl co-treated with 2,4,5,2',5'-pentachlorobiphenyl co-treated with 2,2',3',4,4',5-hexachlorobiphenyl co-treated with 2,4,5,2',4',5'-hexachlorobiphenyl co-treated with PCB 180] results in decreased expression of KCNE2 mRNA (PMID 25510870)
- [2,4,4'-trichlorobiphenyl co-treated with 2,5,2',5'-tetrachlorobiphenyl co-treated with 2,4,5,2',5'-pentachlorobiphenyl co-treated with 2,2',3',4,4',5-hexachlorobiphenyl co-treated with 2,4,5,2',4',5'-hexachlorobiphenyl co-treated with PCB 180] results in decreased expression of KCNG2 mRNA (PMID 25510870)
- [2,4,4'-trichlorobiphenyl co-treated with 2,5,2',5'-tetrachlorobiphenyl co-treated with 2,4,5,2',5'-pentachlorobiphenyl co-treated with 2,2',3',4,4',5-hexachlorobiphenyl co-treated with 2,4,5,2',4',5'-hexachlorobiphenyl co-treated with PCB 180] results in decreased expression of KCNG4 mRNA (PMID 25510870)
- [2,4,4'-trichlorobiphenyl co-treated with 2,5,2',5'-tetrachlorobiphenyl co-treated with 2,4,5,2',5'-pentachlorobiphenyl co-treated with 2,2',3',4,4',5-hexachlorobiphenyl co-treated with 2,4,5,2',4',5'-hexachlorobiphenyl co-treated with PCB 180] results in decreased expression of KCNIP4 mRNA (PMID 25510870)
- [2,4,4'-trichlorobiphenyl co-treated with 2,5,2',5'-tetrachlorobiphenyl co-treated with 2,4,5,2',5'-pentachlorobiphenyl co-treated with 2,2',3',4,4',5-hexachlorobiphenyl co-treated with 2,4,5,2',4',5'-hexachlorobiphenyl co-treated with PCB 180] results in decreased expression of KCNJ13 mRNA (PMID 25510870)
- [2,4,4'-trichlorobiphenyl co-treated with 2,5,2',5'-tetrachlorobiphenyl co-treated with 2,4,5,2',5'-pentachlorobiphenyl co-treated with 2,2',3',4,4',5-hexachlorobiphenyl co-treated with 2,4,5,2',4',5'-hexachlorobiphenyl co-treated with PCB 180] results in decreased expression of KCNK12 mRNA (PMID 25510870)
- [2,4,4'-trichlorobiphenyl co-treated with 2,5,2',5'-tetrachlorobiphenyl co-treated with 2,4,5,2',5'-pentachlorobiphenyl co-treated with 2,2',3',4,4',5-hexachlorobiphenyl co-treated with 2,4,5,2',4',5'-hexachlorobiphenyl co-treated with PCB 180] results in decreased expression of KCNMA1 mRNA (PMID 25510870)
- [2,4,4'-trichlorobiphenyl co-treated with 2,5,2',5'-tetrachlorobiphenyl co-treated with 2,4,5,2',5'-pentachlorobiphenyl co-treated with 2,2',3',4,4',5-hexachlorobiphenyl co-treated with 2,4,5,2',4',5'-hexachlorobiphenyl co-treated with PCB 180] results in decreased expression of KCNMA1 protein (PMID 25510870)
- [2,4,4'-trichlorobiphenyl co-treated with 2,5,2',5'-tetrachlorobiphenyl co-treated with 2,4,5,2',5'-pentachlorobiphenyl co-treated with 2,2',3',4,4',5-hexachlorobiphenyl co-treated with 2,4,5,2',4',5'-hexachlorobiphenyl co-treated with PCB 180] results in decreased expression of KCNMB2 mRNA (PMID 25510870)
- [2,4,4'-trichlorobiphenyl co-treated with 2,5,2',5'-tetrachlorobiphenyl co-treated with 2,4,5,2',5'-pentachlorobiphenyl co-treated with 2,2',3',4,4',5-hexachlorobiphenyl co-treated with 2,4,5,2',4',5'-hexachlorobiphenyl co-treated with PCB 180] results in increased expression of KCNQ2 mRNA (PMID 25510870)
- [2,4,4'-trichlorobiphenyl co-treated with 2,5,2',5'-tetrachlorobiphenyl co-treated with 2,4,5,2',5'-pentachlorobiphenyl co-treated with 2,2',3',4,4',5-hexachlorobiphenyl co-treated with 2,4,5,2',4',5'-hexachlorobiphenyl co-treated with PCB 180] results in increased expression of KCNQ5 mRNA (PMID 25510870)
- [2,4,4'-trichlorobiphenyl co-treated with 2,5,2',5'-tetrachlorobiphenyl co-treated with 2,4,5,2',5'-pentachlorobiphenyl co-treated with 2,2',3',4,4',5-hexachlorobiphenyl co-treated with 2,4,5,2',4',5'-hexachlorobiphenyl co-treated with PCB 180] results in decreased expression of KCTD14 mRNA (PMID 25510870)
- [2,4,4'-trichlorobiphenyl co-treated with 2,5,2',5'-tetrachlorobiphenyl co-treated with 2,4,5,2',5'-pentachlorobiphenyl co-treated with 2,2',3',4,4',5-hexachlorobiphenyl co-treated with 2,4,5,2',4',5'-hexachlorobiphenyl co-treated with PCB 180] results in increased expression of KCTD15 mRNA (PMID 25510870)
- [2,4,4'-trichlorobiphenyl co-treated with 2,5,2',5'-tetrachlorobiphenyl co-treated with 2,4,5,2',5'-pentachlorobiphenyl co-treated with 2,2',3',4,4',5-hexachlorobiphenyl co-treated with 2,4,5,2',4',5'-hexachlorobiphenyl co-treated with PCB 180] results in increased expression of KDM5B mRNA (PMID 25510870)
- [2,4,4'-trichlorobiphenyl co-treated with 2,5,2',5'-tetrachlorobiphenyl co-treated with 2,4,5,2',5'-pentachlorobiphenyl co-treated with 2,2',3',4,4',5-hexachlorobiphenyl co-treated with 2,4,5,2',4',5'-hexachlorobiphenyl co-treated with PCB 180] results in increased expression of KDM6B mRNA (PMID 25510870)
- [2,4,4'-trichlorobiphenyl co-treated with 2,5,2',5'-tetrachlorobiphenyl co-treated with 2,4,5,2',5'-pentachlorobiphenyl co-treated with 2,2',3',4,4',5-hexachlorobiphenyl co-treated with 2,4,5,2',4',5'-hexachlorobiphenyl co-treated with PCB 180] results in increased expression of KDR mRNA (PMID 25510870)
- [2,4,4'-trichlorobiphenyl co-treated with 2,5,2',5'-tetrachlorobiphenyl co-treated with 2,4,5,2',5'-pentachlorobiphenyl co-treated with 2,2',3',4,4',5-hexachlorobiphenyl co-treated with 2,4,5,2',4',5'-hexachlorobiphenyl co-treated with PCB 180] results in increased expression of KEL mRNA (PMID 25510870)
- [2,4,4'-trichlorobiphenyl co-treated with 2,5,2',5'-tetrachlorobiphenyl co-treated with 2,4,5,2',5'-pentachlorobiphenyl co-treated with 2,2',3',4,4',5-hexachlorobiphenyl co-treated with 2,4,5,2',4',5'-hexachlorobiphenyl co-treated with PCB 180] results in increased expression of KIF15 mRNA (PMID 25510870)
- [2,4,4'-trichlorobiphenyl co-treated with 2,5,2',5'-tetrachlorobiphenyl co-treated with 2,4,5,2',5'-pentachlorobiphenyl co-treated with 2,2',3',4,4',5-hexachlorobiphenyl co-treated with 2,4,5,2',4',5'-hexachlorobiphenyl co-treated with PCB 180] results in decreased expression of KIF17 mRNA (PMID 25510870)
- [2,4,4'-trichlorobiphenyl co-treated with 2,5,2',5'-tetrachlorobiphenyl co-treated with 2,4,5,2',5'-pentachlorobiphenyl co-treated with 2,2',3',4,4',5-hexachlorobiphenyl co-treated with 2,4,5,2',4',5'-hexachlorobiphenyl co-treated with PCB 180] results in increased expression of KIF18A mRNA (PMID 25510870)
- [2,4,4'-trichlorobiphenyl co-treated with 2,5,2',5'-tetrachlorobiphenyl co-treated with 2,4,5,2',5'-pentachlorobiphenyl co-treated with 2,2',3',4,4',5-hexachlorobiphenyl co-treated with 2,4,5,2',4',5'-hexachlorobiphenyl co-treated with PCB 180] results in increased expression of KIF18B mRNA (PMID 25510870)
- [2,4,4'-trichlorobiphenyl co-treated with 2,5,2',5'-tetrachlorobiphenyl co-treated with 2,4,5,2',5'-pentachlorobiphenyl co-treated with 2,2',3',4,4',5-hexachlorobiphenyl co-treated with 2,4,5,2',4',5'-hexachlorobiphenyl co-treated with PCB 180] results in increased expression of KIF1B mRNA (PMID 25510870)
- [2,4,4'-trichlorobiphenyl co-treated with 2,5,2',5'-tetrachlorobiphenyl co-treated with 2,4,5,2',5'-pentachlorobiphenyl co-treated with 2,2',3',4,4',5-hexachlorobiphenyl co-treated with 2,4,5,2',4',5'-hexachlorobiphenyl co-treated with PCB 180] results in increased expression of KIF20A mRNA (PMID 25510870)
- [2,4,4'-trichlorobiphenyl co-treated with 2,5,2',5'-tetrachlorobiphenyl co-treated with 2,4,5,2',5'-pentachlorobiphenyl co-treated with 2,2',3',4,4',5-hexachlorobiphenyl co-treated with 2,4,5,2',4',5'-hexachlorobiphenyl co-treated with PCB 180] results in increased expression of KIF20B mRNA (PMID 25510870)
- [2,4,4'-trichlorobiphenyl co-treated with 2,5,2',5'-tetrachlorobiphenyl co-treated with 2,4,5,2',5'-pentachlorobiphenyl co-treated with 2,2',3',4,4',5-hexachlorobiphenyl co-treated with 2,4,5,2',4',5'-hexachlorobiphenyl co-treated with PCB 180] results in increased expression of KIF21B mRNA (PMID 25510870)
- [2,4,4'-trichlorobiphenyl co-treated with 2,5,2',5'-tetrachlorobiphenyl co-treated with 2,4,5,2',5'-pentachlorobiphenyl co-treated with 2,2',3',4,4',5-hexachlorobiphenyl co-treated with 2,4,5,2',4',5'-hexachlorobiphenyl co-treated with PCB 180] results in increased expression of KIF23 mRNA (PMID 25510870)
- [2,4,4'-trichlorobiphenyl co-treated with 2,5,2',5'-tetrachlorobiphenyl co-treated with 2,4,5,2',5'-pentachlorobiphenyl co-treated with 2,2',3',4,4',5-hexachlorobiphenyl co-treated with 2,4,5,2',4',5'-hexachlorobiphenyl co-treated with PCB 180] results in decreased expression of KIF26B mRNA (PMID 25510870)
- [2,4,4'-trichlorobiphenyl co-treated with 2,5,2',5'-tetrachlorobiphenyl co-treated with 2,4,5,2',5'-pentachlorobiphenyl co-treated with 2,2',3',4,4',5-hexachlorobiphenyl co-treated with 2,4,5,2',4',5'-hexachlorobiphenyl co-treated with PCB 180] results in increased expression of KIF2C mRNA (PMID 25510870)
- [2,4,4'-trichlorobiphenyl co-treated with 2,5,2',5'-tetrachlorobiphenyl co-treated with 2,4,5,2',5'-pentachlorobiphenyl co-treated with 2,2',3',4,4',5-hexachlorobiphenyl co-treated with 2,4,5,2',4',5'-hexachlorobiphenyl co-treated with PCB 180] results in increased expression of KIF4 mRNA (PMID 25510870)
- [2,4,4'-trichlorobiphenyl co-treated with 2,5,2',5'-tetrachlorobiphenyl co-treated with 2,4,5,2',5'-pentachlorobiphenyl co-treated with 2,2',3',4,4',5-hexachlorobiphenyl co-treated with 2,4,5,2',4',5'-hexachlorobiphenyl co-treated with PCB 180] results in increased expression of KIF5A mRNA (PMID 25510870)
- [2,4,4'-trichlorobiphenyl co-treated with 2,5,2',5'-tetrachlorobiphenyl co-treated with 2,4,5,2',5'-pentachlorobiphenyl co-treated with 2,2',3',4,4',5-hexachlorobiphenyl co-treated with 2,4,5,2',4',5'-hexachlorobiphenyl co-treated with PCB 180] results in increased expression of KIFC1 mRNA (PMID 25510870)
- [2,4,4'-trichlorobiphenyl co-treated with 2,5,2',5'-tetrachlorobiphenyl co-treated with 2,4,5,2',5'-pentachlorobiphenyl co-treated with 2,2',3',4,4',5-hexachlorobiphenyl co-treated with 2,4,5,2',4',5'-hexachlorobiphenyl co-treated with PCB 180] results in increased expression of KIFC5B mRNA (PMID 25510870)
- [2,4,4'-trichlorobiphenyl co-treated with 2,5,2',5'-tetrachlorobiphenyl co-treated with 2,4,5,2',5'-pentachlorobiphenyl co-treated with 2,2',3',4,4',5-hexachlorobiphenyl co-treated with 2,4,5,2',4',5'-hexachlorobiphenyl co-treated with PCB 180] results in increased expression of KIN mRNA (PMID 25510870)
- [2,4,4'-trichlorobiphenyl co-treated with 2,5,2',5'-tetrachlorobiphenyl co-treated with 2,4,5,2',5'-pentachlorobiphenyl co-treated with 2,2',3',4,4',5-hexachlorobiphenyl co-treated with 2,4,5,2',4',5'-hexachlorobiphenyl co-treated with PCB 180] results in increased expression of KIRREL1 mRNA (PMID 25510870)
- [2,4,4'-trichlorobiphenyl co-treated with 2,5,2',5'-tetrachlorobiphenyl co-treated with 2,4,5,2',5'-pentachlorobiphenyl co-treated with 2,2',3',4,4',5-hexachlorobiphenyl co-treated with 2,4,5,2',4',5'-hexachlorobiphenyl co-treated with PCB 180] results in decreased expression of KISS1 mRNA (PMID 25510870)
- [2,4,4'-trichlorobiphenyl co-treated with 2,5,2',5'-tetrachlorobiphenyl co-treated with 2,4,5,2',5'-pentachlorobiphenyl co-treated with 2,2',3',4,4',5-hexachlorobiphenyl co-treated with 2,4,5,2',4',5'-hexachlorobiphenyl co-treated with PCB 180] results in increased expression of KLF11 mRNA (PMID 25510870)
- [2,4,4'-trichlorobiphenyl co-treated with 2,5,2',5'-tetrachlorobiphenyl co-treated with 2,4,5,2',5'-pentachlorobiphenyl co-treated with 2,2',3',4,4',5-hexachlorobiphenyl co-treated with 2,4,5,2',4',5'-hexachlorobiphenyl co-treated with PCB 180] results in increased expression of KLF12 mRNA (PMID 25510870)
- [2,4,4'-trichlorobiphenyl co-treated with 2,5,2',5'-tetrachlorobiphenyl co-treated with 2,4,5,2',5'-pentachlorobiphenyl co-treated with 2,2',3',4,4',5-hexachlorobiphenyl co-treated with 2,4,5,2',4',5'-hexachlorobiphenyl co-treated with PCB 180] results in increased expression of KLRA15 mRNA (PMID 25510870)
- [2,4,4'-trichlorobiphenyl co-treated with 2,5,2',5'-tetrachlorobiphenyl co-treated with 2,4,5,2',5'-pentachlorobiphenyl co-treated with 2,2',3',4,4',5-hexachlorobiphenyl co-treated with 2,4,5,2',4',5'-hexachlorobiphenyl co-treated with PCB 180] results in increased expression of KLRA16 mRNA (PMID 25510870)
- [2,4,4'-trichlorobiphenyl co-treated with 2,5,2',5'-tetrachlorobiphenyl co-treated with 2,4,5,2',5'-pentachlorobiphenyl co-treated with 2,2',3',4,4',5-hexachlorobiphenyl co-treated with 2,4,5,2',4',5'-hexachlorobiphenyl co-treated with PCB 180] results in increased expression of KLRA22 mRNA (PMID 25510870)
- [2,4,4'-trichlorobiphenyl co-treated with 2,5,2',5'-tetrachlorobiphenyl co-treated with 2,4,5,2',5'-pentachlorobiphenyl co-treated with 2,2',3',4,4',5-hexachlorobiphenyl co-treated with 2,4,5,2',4',5'-hexachlorobiphenyl co-treated with PCB 180] results in increased expression of KLRA23 mRNA (PMID 25510870)
- [2,4,4'-trichlorobiphenyl co-treated with 2,5,2',5'-tetrachlorobiphenyl co-treated with 2,4,5,2',5'-pentachlorobiphenyl co-treated with 2,2',3',4,4',5-hexachlorobiphenyl co-treated with 2,4,5,2',4',5'-hexachlorobiphenyl co-treated with PCB 180] results in increased expression of KLRA7 mRNA (PMID 25510870)
- [2,4,4'-trichlorobiphenyl co-treated with 2,5,2',5'-tetrachlorobiphenyl co-treated with 2,4,5,2',5'-pentachlorobiphenyl co-treated with 2,2',3',4,4',5-hexachlorobiphenyl co-treated with 2,4,5,2',4',5'-hexachlorobiphenyl co-treated with PCB 180] results in decreased expression of KNDC1 mRNA (PMID 25510870)
- [2,4,4'-trichlorobiphenyl co-treated with 2,5,2',5'-tetrachlorobiphenyl co-treated with 2,4,5,2',5'-pentachlorobiphenyl co-treated with 2,2',3',4,4',5-hexachlorobiphenyl co-treated with 2,4,5,2',4',5'-hexachlorobiphenyl co-treated with PCB 180] results in increased expression of KNSTRN mRNA (PMID 25510870)
- [2,4,4'-trichlorobiphenyl co-treated with 2,5,2',5'-tetrachlorobiphenyl co-treated with 2,4,5,2',5'-pentachlorobiphenyl co-treated with 2,2',3',4,4',5-hexachlorobiphenyl co-treated with 2,4,5,2',4',5'-hexachlorobiphenyl co-treated with PCB 180] results in increased expression of KNTC1 mRNA (PMID 25510870)
- [2,4,4'-trichlorobiphenyl co-treated with 2,5,2',5'-tetrachlorobiphenyl co-treated with 2,4,5,2',5'-pentachlorobiphenyl co-treated with 2,2',3',4,4',5-hexachlorobiphenyl co-treated with 2,4,5,2',4',5'-hexachlorobiphenyl co-treated with PCB 180] results in increased expression of KPNA2 mRNA (PMID 25510870)
- [2,4,4'-trichlorobiphenyl co-treated with 2,5,2',5'-tetrachlorobiphenyl co-treated with 2,4,5,2',5'-pentachlorobiphenyl co-treated with 2,2',3',4,4',5-hexachlorobiphenyl co-treated with 2,4,5,2',4',5'-hexachlorobiphenyl co-treated with PCB 180] results in decreased expression of KRT71 mRNA (PMID 25510870)
- [2,4,4'-trichlorobiphenyl co-treated with 2,5,2',5'-tetrachlorobiphenyl co-treated with 2,4,5,2',5'-pentachlorobiphenyl co-treated with 2,2',3',4,4',5-hexachlorobiphenyl co-treated with 2,4,5,2',4',5'-hexachlorobiphenyl co-treated with PCB 180] results in decreased expression of KRT78 mRNA (PMID 25510870)
- [2,4,4'-trichlorobiphenyl co-treated with 2,5,2',5'-tetrachlorobiphenyl co-treated with 2,4,5,2',5'-pentachlorobiphenyl co-treated with 2,2',3',4,4',5-hexachlorobiphenyl co-treated with 2,4,5,2',4',5'-hexachlorobiphenyl co-treated with PCB 180] results in decreased expression of KRT85 mRNA (PMID 25510870)
- [2,4,4'-trichlorobiphenyl co-treated with 2,5,2',5'-tetrachlorobiphenyl co-treated with 2,4,5,2',5'-pentachlorobiphenyl co-treated with 2,2',3',4,4',5-hexachlorobiphenyl co-treated with 2,4,5,2',4',5'-hexachlorobiphenyl co-treated with PCB 180] results in decreased expression of KRTAP19-4 mRNA (PMID 25510870)
- [2,4,4'-trichlorobiphenyl co-treated with 2,5,2',5'-tetrachlorobiphenyl co-treated with 2,4,5,2',5'-pentachlorobiphenyl co-treated with 2,2',3',4,4',5-hexachlorobiphenyl co-treated with 2,4,5,2',4',5'-hexachlorobiphenyl co-treated with PCB 180] results in decreased expression of KSR2 mRNA (PMID 25510870)
- [2,4,4'-trichlorobiphenyl co-treated with 2,5,2',5'-tetrachlorobiphenyl co-treated with 2,4,5,2',5'-pentachlorobiphenyl co-treated with 2,2',3',4,4',5-hexachlorobiphenyl co-treated with 2,4,5,2',4',5'-hexachlorobiphenyl co-treated with PCB 180] results in increased expression of L1TD1 mRNA (PMID 25510870)
- [2,4,4'-trichlorobiphenyl co-treated with 2,5,2',5'-tetrachlorobiphenyl co-treated with 2,4,5,2',5'-pentachlorobiphenyl co-treated with 2,2',3',4,4',5-hexachlorobiphenyl co-treated with 2,4,5,2',4',5'-hexachlorobiphenyl co-treated with PCB 180] results in increased expression of L3MBTL4 mRNA (PMID 25510870)
- [2,4,4'-trichlorobiphenyl co-treated with 2,5,2',5'-tetrachlorobiphenyl co-treated with 2,4,5,2',5'-pentachlorobiphenyl co-treated with 2,2',3',4,4',5-hexachlorobiphenyl co-treated with 2,4,5,2',4',5'-hexachlorobiphenyl co-treated with PCB 180] results in decreased expression of LANCL3 mRNA (PMID 25510870)
- [2,4,4'-trichlorobiphenyl co-treated with 2,5,2',5'-tetrachlorobiphenyl co-treated with 2,4,5,2',5'-pentachlorobiphenyl co-treated with 2,2',3',4,4',5-hexachlorobiphenyl co-treated with 2,4,5,2',4',5'-hexachlorobiphenyl co-treated with PCB 180] results in increased expression of LARP7 mRNA (PMID 25510870)
- [2,4,4'-trichlorobiphenyl co-treated with 2,5,2',5'-tetrachlorobiphenyl co-treated with 2,4,5,2',5'-pentachlorobiphenyl co-treated with 2,2',3',4,4',5-hexachlorobiphenyl co-treated with 2,4,5,2',4',5'-hexachlorobiphenyl co-treated with PCB 180] results in increased expression of LBR mRNA (PMID 25510870)
- [2,4,4'-trichlorobiphenyl co-treated with 2,5,2',5'-tetrachlorobiphenyl co-treated with 2,4,5,2',5'-pentachlorobiphenyl co-treated with 2,2',3',4,4',5-hexachlorobiphenyl co-treated with 2,4,5,2',4',5'-hexachlorobiphenyl co-treated with PCB 180] results in increased expression of LCA5 mRNA (PMID 25510870)
- [2,4,4'-trichlorobiphenyl co-treated with 2,5,2',5'-tetrachlorobiphenyl co-treated with 2,4,5,2',5'-pentachlorobiphenyl co-treated with 2,2',3',4,4',5-hexachlorobiphenyl co-treated with 2,4,5,2',4',5'-hexachlorobiphenyl co-treated with PCB 180] results in decreased expression of LCE1L mRNA (PMID 25510870)
- [2,4,4'-trichlorobiphenyl co-treated with 2,5,2',5'-tetrachlorobiphenyl co-treated with 2,4,5,2',5'-pentachlorobiphenyl co-treated with 2,2',3',4,4',5-hexachlorobiphenyl co-treated with 2,4,5,2',4',5'-hexachlorobiphenyl co-treated with PCB 180] results in decreased expression of LCN12 mRNA (PMID 25510870)
- [2,4,4'-trichlorobiphenyl co-treated with 2,5,2',5'-tetrachlorobiphenyl co-treated with 2,4,5,2',5'-pentachlorobiphenyl co-treated with 2,2',3',4,4',5-hexachlorobiphenyl co-treated with 2,4,5,2',4',5'-hexachlorobiphenyl co-treated with PCB 180] results in decreased expression of LDB3 mRNA (PMID 25510870)
- [2,4,4'-trichlorobiphenyl co-treated with 2,5,2',5'-tetrachlorobiphenyl co-treated with 2,4,5,2',5'-pentachlorobiphenyl co-treated with 2,2',3',4,4',5-hexachlorobiphenyl co-treated with 2,4,5,2',4',5'-hexachlorobiphenyl co-treated with PCB 180] results in increased expression of LEF1 mRNA (PMID 25510870)
- [2,4,4'-trichlorobiphenyl co-treated with 2,5,2',5'-tetrachlorobiphenyl co-treated with 2,4,5,2',5'-pentachlorobiphenyl co-treated with 2,2',3',4,4',5-hexachlorobiphenyl co-treated with 2,4,5,2',4',5'-hexachlorobiphenyl co-treated with PCB 180] results in decreased expression of LEPR mRNA (PMID 25510870)
- [2,4,4'-trichlorobiphenyl co-treated with 2,5,2',5'-tetrachlorobiphenyl co-treated with 2,4,5,2',5'-pentachlorobiphenyl co-treated with 2,2',3',4,4',5-hexachlorobiphenyl co-treated with 2,4,5,2',4',5'-hexachlorobiphenyl co-treated with PCB 180] results in decreased expression of LGR6 mRNA (PMID 25510870)
- [2,4,4'-trichlorobiphenyl co-treated with 2,5,2',5'-tetrachlorobiphenyl co-treated with 2,4,5,2',5'-pentachlorobiphenyl co-treated with 2,2',3',4,4',5-hexachlorobiphenyl co-treated with 2,4,5,2',4',5'-hexachlorobiphenyl co-treated with PCB 180] results in increased expression of LHX1 mRNA (PMID 25510870)
- [2,4,4'-trichlorobiphenyl co-treated with 2,5,2',5'-tetrachlorobiphenyl co-treated with 2,4,5,2',5'-pentachlorobiphenyl co-treated with 2,2',3',4,4',5-hexachlorobiphenyl co-treated with 2,4,5,2',4',5'-hexachlorobiphenyl co-treated with PCB 180] results in increased expression of LIAS mRNA (PMID 25510870)
- [2,4,4'-trichlorobiphenyl co-treated with 2,5,2',5'-tetrachlorobiphenyl co-treated with 2,4,5,2',5'-pentachlorobiphenyl co-treated with 2,2',3',4,4',5-hexachlorobiphenyl co-treated with 2,4,5,2',4',5'-hexachlorobiphenyl co-treated with PCB 180] results in increased expression of LILRA6 mRNA (PMID 25510870)
- [2,4,4'-trichlorobiphenyl co-treated with 2,5,2',5'-tetrachlorobiphenyl co-treated with 2,4,5,2',5'-pentachlorobiphenyl co-treated with 2,2',3',4,4',5-hexachlorobiphenyl co-treated with 2,4,5,2',4',5'-hexachlorobiphenyl co-treated with PCB 180] results in decreased expression of LIN7A mRNA (PMID 25510870)
- [2,4,4'-trichlorobiphenyl co-treated with 2,5,2',5'-tetrachlorobiphenyl co-treated with 2,4,5,2',5'-pentachlorobiphenyl co-treated with 2,2',3',4,4',5-hexachlorobiphenyl co-treated with 2,4,5,2',4',5'-hexachlorobiphenyl co-treated with PCB 180] results in decreased expression of LIN7B mRNA (PMID 25510870)
- [2,4,4'-trichlorobiphenyl co-treated with 2,5,2',5'-tetrachlorobiphenyl co-treated with 2,4,5,2',5'-pentachlorobiphenyl co-treated with 2,2',3',4,4',5-hexachlorobiphenyl co-treated with 2,4,5,2',4',5'-hexachlorobiphenyl co-treated with PCB 180] results in decreased expression of LMBRD2 mRNA (PMID 25510870)
- [2,4,4'-trichlorobiphenyl co-treated with 2,5,2',5'-tetrachlorobiphenyl co-treated with 2,4,5,2',5'-pentachlorobiphenyl co-treated with 2,2',3',4,4',5-hexachlorobiphenyl co-treated with 2,4,5,2',4',5'-hexachlorobiphenyl co-treated with PCB 180] results in increased expression of LMNB1 mRNA (PMID 25510870)
